Relations of Homo sapiens AP2A2 in Comparative Toxicogenomics Database, through Pathway Commons

AP2A2 is affected by (-)-epigallocatechin 3-gallate [PMID 22079256]; 4,4'-sulfonyldiphenol [PMID 31601247]; Arsenic [PMID 25304211]; Delta(9)-tetrahydrocannabinol [PMID 29691375]; Mercury [PMID 19937285]; Selenium [PMID 19244175]; Vitamin E [PMID 19244175]; acrolein [PMID 32699268]; aflatoxin B1 [PMID 30157460]; alpha-pinene [PMID 32699268]; benzo[a]pyrene [PMID 26238291, 27901495, 30157460]; bisphenol A [PMID 31601247, 37567409]; cisplatin [PMID 27594783]; diazinon [PMID 22964155]; dicrotophos [PMID 28302478]; ivermectin [PMID 32959892]; ozone [PMID 32699268, 35430440]; potassium chromate [PMID 22079256]; sunitinib [PMID 31533062]; valproic acid [PMID 29154799]; volatile organic compound [PMID 32699268].